Relations of Homo sapiens ACOX3 in HumanCyc, through Pathway Commons
These relations were computed from reaction records, so a cited paper may support only one of the underlying steps.

ACOX3 catalyses a step that precedes the step catalysed by CAT [PMID 1679347, 1999334, 7487879, 7649996, 7775433, 8188243 and 21 more]; EPX; GPX1 [PMID 5549561, 8204670]; GPX2 [PMID 8428933]; GPX3 [PMID 3619451, 3668526]; GPX5; GPX6; GPX7 [PMID 22157330]; GPX8; LPO; PRDX1; PRDX2; PXDN; PXDNL; TPO.